Pathway figure: Rapid EGFR testing approach
Paper: Clinical Utility of Rapid EGFR Genotyping in Advanced Lung Cancer. Ibiayi Dagogo-Jack, et al. JCO Precis Oncol. 2018;2018:10.1200/PO.17.00299. PMC6200882, F1

Caption: Rapid EGFR testing approach. We implemented rapid EGFR testing in parallel to genotyping using next-generation sequencing (NGS; compare pathway A v B). As a result of differences in reporting times, detection of an actionable EGFR mutation with rapid testing might lead to a treatment decision before NGS results are obtained. Note that there is a (variable) delay from reporting to treatment decision and initiation of therapy because of cost-coverage determination, preauthorization requirements, etc. The ultra-rapid EGFR testing pathway (pathway C) is a multidisciplinary workflow designed to improve turnaround time using fresh tissue (frozen sections) to extract nucleic acids. Note that ultra-rapid testing combines preanalytical improvements with the optimized rapid workflow and allows coupling with NGS (). Dx, diagnosis; FNA, fine-needle aspiration; Neg, negative; PCR, polymerase chain reaction; Pos, positive QC, quality control; TKI, tyrosine kinase inhibitor.
